Methylglyoxal Detoxification (MetaCyc pathway class)

ModelSEED biochemistry holds 23 reactions in this class.

Broader classes: Aldehyde Degradation; Detoxification; Degradation/Utilization/Assimilation

Pathways whose reactions all fall in this class (9):
- L-lactaldehyde degradation (aerobic) (3 reactions)
- methylglyoxal degradation I (9 reactions)
- methylglyoxal degradation II (1 reactions)
- methylglyoxal degradation III (2 reactions)
- methylglyoxal degradation IV (5 reactions)
- methylglyoxal degradation V (4 reactions)
- methylglyoxal degradation VI (4 reactions)
- methylglyoxal degradation VII (1 reactions)
- superpathway of methylglyoxal degradation (16 reactions)